Relations of Homo sapiens IRF7 in PhosphoSitePlus, through Pathway Commons

IRF7 has its phosphorylation controlled by IKBKE [PMID 10893229, 16914100, 19893624, 25225665]; TBK1 [PMID 10893229, 16914100, 19893624, 25225665].
IRF7 has its state changed by IKBKE [PMID 9463386, 10893229, 12692549, 14703513, 16914100, 17526488 and 3 more]; TBK1 [PMID 9463386, 10893229, 12692549, 14703513, 16914100, 17526488 and 3 more].